nuclear receptor coactivator 6
KEGG ortholog K14971
Symbol: NCOA6, ASC2

[Functional classification]
* KEGG Orthology (KO) > Brite Hierarchies > Protein families: genetic information processing > Membrane trafficking
* KEGG Orthology (KO) > Brite Hierarchies > Protein families: genetic information processing > Chromosome and associated proteins
* Membrane trafficking > SNARE > SNARE associated proteins > Others
* Chromosome and associated proteins > Eukaryotic type > Histone modification proteins > HMT complexes > MLL3/MLL4 complex

[Genes in model organisms]
* Homo sapiens (human): NCOA6
* Mus musculus (house mouse): Ncoa6
* Drosophila melanogaster (fruit fly): Bicra
* Rattus norvegicus (rat): Ncoa6
* Danio rerio (zebrafish): ncoa6

[References]
* Lee J et al. A tumor suppressive coactivator complex of p53 containing ASC-2 and histone H3-lysine-4 methyltransferase MLL3 or its paralogue MLL4. Proc Natl Acad Sci U S A 106:8513-8 (2009) PMID:19433796
